VPS39
Organism: Homo sapiens
Identifier: Q96JC1
Protein name: Vam6/Vps39-like protein

Regulation collected from pathway and interaction resources:
- ACVR1 (Activin receptor type-1) activates VPS39 [SIGNOR; PMID 12941698]
- TGFBR1 (TGF-beta receptor type-1) activates VPS39 [NetPath, SIGNOR, SPIKE; PMID 12941698]
- TGFBR2 (TGF-beta receptor type-2) activates VPS39 [NetPath, SIGNOR, SPIKE; PMID 12941698]
- Signalling regulators without a cited paper, each activates VPS39: NEK8 [Wang]
- Binding partners, no direction known: PLEKHM1 [HINT, IntAct; PMID 28325809, 33452816]; RAB7A [HINT, KEGG; PMID 25445562, 33947832]; VPS11 [HINT, HuRI, IntAct, Lit-BM-17; PMID 23901104, 33422265, 33961781, 35271311, 32296183, 26186194, 26463206]; VPS39 [HINT, HPRD, Lit-BM-17, NetPath; PMID 11448994, 32724865, 12941698]

Intercellular roles and location: intracellular
NetPath pathways: Transforming growth factor beta (TGF-beta) receptor